Caption: Synthesis of cell wall fragment 47.
Paper: Synthesis of Substrates and Biochemical Probes for Study of the Peptidoglycan Biosynthetic Pathway. Radha S. Narayan, et al. European J Org Chem. ;2007(9):1399-1414. PMC2597805, SF14
Pathway figure: Synthesis of cell wall fragment 47
